KCND3 (Homo sapiens): relations recorded in HumanCyc
Pathway Commons derived these pairs by rule from the database's reactions. Any PMIDs belong to those reactions, and may not test the pair.

KCND3 catalyses a step that follows the step catalysed by SLC24A1.
KCND3 catalyses a step that precedes the step catalysed by SLC24A1.
KCND3 controls transport of the chemical potassium(1+) [PMID 9023774, 9230439, 9452476, 9831708, 10025409, 10219239 and 51 more].